Cyp24a1: innate immunity interactions
Curated in InnateDB. Organism: Mus musculus.

Cebpb interacts with Cyp24a1 (physical association; Cyp24a1 dna). chromatin immunoprecipitation assay, osteoblast, head, PMID 20564225
Nr3c1 interacts with Cyp24a1 (physical association; Cyp24a1 dna). chromatin immunoprecipitation assay, osteoblast, head, PMID 20564225